Organism: Homo sapiens

Regulation collected from pathway and interaction resources:
AR (Androgen receptor) regulates transcription of [this gene product] [HTRIdb; PMID 20610535]
FOXP3 (Forkhead box protein P3) regulates transcription of [this gene product] [HTRIdb; PMID 20554955]

Intercellular roles and location: transmembrane

Target: SMCO1
Identifier: Q147U7
Protein name: Single-pass membrane and coiled-coil domain-containing protein 1